Reaction: sn-glycerol 3-phosphate + Acyl-[acyl-carrier protein] = 1-Acyl-sn-glycerol 3-phosphate + ACP
Not balanced or not checked.
Compounds:
- sn-glycerol 3-phosphate (MNXM66; chebi:57597), C3H7O6P, charge -2, SMILES O=P([O-])([O-])OC[C@H](O)CO
- Acyl-[acyl-carrier protein] (MNXM729096; seedM:cpd11628)
- 1-Acyl-sn-glycerol 3-phosphate (MNXM728511; seedM:cpd00517), C4H6O7P*, charge -2, SMILES [*]C(=O)OC[C@@H](O)COP(=O)([O-])[O-]
- ACP (MNXM740696; seedM:cpd11493)

The same reaction in each source database:
- ModelSEED: Glycerol-3-phosphate + Acyl-[acyl-carrier protein] = 1-Acyl-sn-glycerol 3-phosphate + ACP

Names: acyl-ACP:sn-glycerol-3-phosphate 1-O-acyltransferase; R09380; glycerol-3-phosphate 1-O-acyltransferase
EC numbers: 2.3.1.15 (glycerol-3-phosphate 1-O-acyltransferase)
Source identifiers: ModelSEED rxn14401
MetaNetX MNXR150524
